Possible Homo sapiens genes, matched automatically to the figure's text: FGFR4, FRS2, GRB2, SOS1, GAB1, PTEN, PIK3CA, NF1, ATM, CDKN2A, CDK4, TP53, MDM2, RB1

Caption: The FGFR4/RAS/AKT pathway (a), cell cycle, and p53 signalling (b) are frequently altered. Genes with genetic alterations are coloured in light orange. The types of alterations and their frequency in the population are indicated on the right side of each gene. The percentages of cases with alterations including copy-number alterations and/or gene mutations detected in embryonal and alveolar subgroups are separately indicated on the left side of each gene. PTEN methylation is also indicated below the gene name and coloured in orange.
Paper: Integrated genetic and epigenetic analysis defines novel molecular subgroups in rhabdomyosarcoma. Masafumi Seki, et al. Nat Commun. 2015;6:7557. PMC4506514, F1
Pathway figure: Integrated genetic and epigenetic analysis defines novel molecular subgroups in rhabdomyosarcoma
